EC 3.4.21.B41: kallikrein 10 (BRENDA)
Reaction: proteolytic cleavage of polypeptides
Class: Hydrolases > Acting on peptide bonds (peptidases) > Serine endopeptidases
Synonyms: hK10, human kallikrein 10, K10, kallikrein 10, kallikrein-like protein 1, kallikrein-related peptidase 10, KLK-L1, KLK10, NES1, prostase, S01.246, tissue kallikrein-related peptidase 10

Boeckmann, B.; Bairoch, A.; Apweiler, R.; Blatter, M.C.; Estreicher, A.; Gasteiger, E.; Martin M.J.; Michoud, K.; O'Donovan, C.; Phan, I.; Pilbout, S.; Schneider, M. The SWISS-PROT protein knowledgebase and its supplement TrEMBL (2003), Nucleic Acids Res., 31, 365-370.
Organisms: Homo sapiens
Protein: KLK10 (O43240) (gene KLK10 or PRRSL or NES1)

El Moujahed, A.; Brillard-Bourdet, M.; Juliano, M.A.; Moreau, T.; Chagas, J.R.; Gutman, N.; Prado, E.S.; Gauthier, F. Kininogen-derived fluorogenic substrates for investigating the vasoactive properties of rat kallikreins. Identification of a T-kinin-releasing rat kallikrein (1997), Eur. J. Biochem., 247, 652-658.
Organisms: Rattus norvegicus
Substrates and products: o-aminobenzoyl-FRAPR-ethylenediamine + H2O -> ?; o-aminobenzoyl-FRLVR-ethylenediamine + H2O -> ?; o-aminobenzoyl-SVIRRVQ-ethylenediamine + H2O -> ?; o-aminobenzoyl-TSVIRRPQ-ethylenediamine + H2O -> ?; Pro-Phe-Arg-4-methylcoumarin 7-amide + H2O -> Pro-Phe-Arg + 7-amino-4-methylcoumarin
Inhibitors (-): o-aminobenzoyl-TSVIRRPQ-ethylenediamine
Source tissue: submandibular gland
Names used: K10

Liu, X.L.; Wazer, D.E.; Watanabe, K.; Band, V. Identification of a novel serine protease-like gene, the expression of which is down-regulated during breast cancer progression (1996), Cancer Res., 56, 3371-3379.
Organisms: Homo sapiens
Protein: KLK10 (O43240) (gene KLK10 or PRRSL or NES1)
Natural substrates and products: polypeptide + H2O -> peptides (activity is down-regulated during oncogenic transformation)
Substrates and products: polypeptide + H2O -> peptides
Source tissue: colon (gene expression); heart (barely detectable gene expression); lung (gene expression); mammary carcinoma cell; mammary epithelium (normal strain 76N and oncogenically transforming strain 76R-30); gene expression is almost lost in breast cancer cell lines; no expression in fibroblasts, peripheral blood leukocytes, brain, placenta, lung, liver, skeletal muscle, and kidney; ovary (gene expression); prostate (gene expression); small intestine (gene expression); testis (gene expression); thymus (barely detectable gene expression)
Cloning: DNA and amino acid sequence determination, in vitro translation

Santin, A.D.; Diamandis, E.P.; Bellone, S.; Marizzoni, M.; Bandiera, E.; Palmieri, M.; Papasakelariou, C.; Katsaros, D.; Burnett, A.; Pecorelli, S. Overexpression of kallikrein 10 (hK10) in uterine serous papillary carcinomas (2006), Am. J. Obstet. Gynecol., 194, 1296-1302.
Organisms: Homo sapiens
Source tissue: uterine cancer cell (increased mRNA expression compared to noncancer cells)
Application: medicine (kallikrein 10 may serve as a biomarker for uterine serous papillary carcinoma)
Names used: hK10; kallikrein 10; KLK10

Zhang, Y.; Bhat, I.; Zeng, M.; Jayal, G.; Wazer, D.E.; Band, H.; Band, V. Human kallikrein 10, a predictive marker for breast cancer (2006), Biol. Chem., 387, 715-721.
Organisms: Homo sapiens
Localisation: extracellular
Source tissue: breast cancer cell (downregulation due to hypermethylation of exon 3); CAOV-3 cell (downregulation); epithelial cell; ovary (high expression); ovary cancer cell line (downregulation due to hypermethylation of exon 3); PA-1 cell (downregulation); SKOV-3 cell (downregulation); uterine cancer cell (increased mRNA expression compared to noncancer cells)
Variants: DEL229S (extremely low protease activity); S229A (extremely low protease activity)
Names used: hK10; human kallikrein 10; NES1

Planque, C.; Ainciburu, M.; Heuze-Vourch, N.; Regina, S.; de Monte, M.; Courty, Y. Expression of the human kallikrein genes 10 (KLK10) and 11 (KLK11) in cancerous and non-cancerous lung tissues (2006), Biol. Chem., 387, 783-788.
Organisms: Homo sapiens
Source tissue: squamous cell carcinoma cell (increased mRNA expression compared to normal cells)
Names used: hK10; kallikrein 10; KLK10

Yousef, G.M.; White, N.M.; Michael, I.P.; Cho, J.C.; Robb, J.D.; Kurlender, L.; Khan, S.; Diamandis, E.P. Identification of new splice variants and differential expression of the human kallikrein 10 gene, a candidate cancer biomarker (2005), Tumour Biol., 26, 227-235.
Organisms: Homo sapiens
Protein: KLK10 (O43240)
Source tissue: breast (expression in normal cells, but no expression in breast cancer cells); colonic cancer cell (significantly upregulated); gastric cancer cell (significantly upregulated); ovary (gene expression); ovary cancer cell (significantly upregulated); pancreatic cancer cell (significantly upregulated)
Names used: hK10; kallikrein 10; KLK10

Sidiropoulos, M.; Pampalakis, G.; Sotiropoulou, G.; Katsaros, D.; Diamandis, E.P. Downregulation of human kallikrein 10 (KLK10/NES1) by CpG island hypermethylation in breast, ovarian and prostate cancers (2005), Tumour Biol., 26, 324-336.
Organisms: Homo sapiens
Source tissue: BG-1 cell (no mRNA expression, enzyme barely detectable); BT-474 cell (mRNA expression, enzyme detectable); HeLa cell (no mRNA expression, enzyme barely detectable); LNCaP cell (no mRNA expression, enzyme barely detectable); MCF-7 cell (mRNA expression, enzyme detectable); MDA-MB-231 cell (no mRNA expression, enzyme barely detectable); MDA-MB-468 cell (mRNA expression, enzyme detectable); PA-1 cell (no mRNA expression, enzyme barely detectable); PC-3 cell (mRNA expression, enzyme detectable); T-47D cell (mRNA expression, enzyme detectable)
Names used: hK10; kallikrein 10; KLK10

Petraki, C.D.; Gregorakis, A.K.; Vaslamatzis, M.M.; Papanastasiou, P.A.; Yousef, G.M.; Levesque, M.A.; Diamandis, E.P. Prognostic Implications of the Immunohistochemical Expression of Human Kallikreins 5, 6, 10 and 11 in Renal Cell Carcinoma (2006), Tumour Biol., 27, 1-7.
Organisms: Homo sapiens
Source tissue: renal cell carcinoma cell (decreased expression compared to normal cell)
Names used: hK10; kallikrein 10; KLK10

Zeng, M.; Zhang, Y.; Bhat, I.; Wazer, D.E.; Band, H.; Band, V. The human kallikrein 10 promoter contains a functional retinoid response element (2006), Biol. Chem., 387, 741-747.
Organisms: Homo sapiens
Activators (+): 9-cis-retinoic acid (treatment of cells with 9-cis-retinoic acid increases the levels of hK10 promoter activity and the levels of hK10 mRNA and protein)
Source tissue: breast; breast cancer cell
Cloning: expressed in COS-7 cells and 76R-30 cells
Names used: hK10

Kulasingam, V.; Diamandis, E.P. Glucocorticoid receptor-mediated expression of kallikrein 10 in human breast cancer cell lines (2007), Biol. Chem., 388, 1113-1119.
Organisms: Homo sapiens
Source tissue: breast cancer cell
Cloning: expressed in MCF-10A, MDA-MB-468 and T-47D cell lines
Names used: KLK10

Ewan King, L.; Li, X.; Cheikh Saad Bouh, K.; Pedneault, M.; Chu, C.W. Human kallikrein 10 ELISA development and validation in breast cancer sera (2007), Clin. Biochem., 40, 1057-1062.
Organisms: Homo sapiens
Source tissue: breast cancer cell; serum
Cloning: expressed in Pichia pastoris

Feng, B.; Xu, W.B.; Zheng, M.H.; Ma, J.J.; Cai, Q.; Zhang, Y.; Ji, J.; Lu, A.G.; Qu, Y.; Li, J.W.; Wang, M.L.; Hu, W.G.; Liu, B.Y.; Zhu, Z.G. Clinical significance of human kallikrein 10 gene expression in colorectal cancer and gastric cancer (2006), J. Gastroenterol. Hepatol., 21, 1596-1603.
Organisms: Homo sapiens
Source tissue: colorectal cancer cell; gastric cancer cell
Cloning: expressed in Escherichia coli
Names used: KLK10

Luo, L.; Soosaipillai, A.; Grass, L.; Diamandis, E.P. Characterization of human kallikreins 6 and 10 in ascites fluid from ovarian cancer patients (2006), Tumour Biol., 27, 227-234.
Organisms: Homo sapiens
Protein: KLK10 (O43240)
Substrates and products: kallikrein 10 from asites fluid does not cleave L-Val-Pro-Arg-7-amido-4-methylcoumarin, L-Phe-Ser-Arg-7-amido-4-methylcoumarin, L-Pro-Phe-Arg-7-amido-4-methylcoumarin, L-Val-Leu-Lys-7-amido-4-methylcoumarin, L-Glu-Lys-Lys-7-amido-4-methylcoumarin, and L-Ala-Ala-Pro-Phe-7-amido-4-methylcoumarin
Source tissue: ascites fluid (all K10 present in ovarian cancer ascites fluids are in the uncomplexed, zymogen form and have no detectable enzymatic activity); ovary cancer cell
Molecular weight: 30000 Da (SDS-PAGE)
Purification: reverse-phase high-performance liquid chromatography and immunoaffinity chromatography
Names used: kallikrein 10

Kioulafa, M.; Kaklamanis, L.; Stathopoulos, E.; Mavroudis, D.; Georgoulias, V.; Lianidou, E.S. Kallikrein 10 (KLK10) methylation as a novel prognostic biomarker in early breast cancer (2009), Ann. Oncol., 20, 1020-1025.
Organisms: Homo sapiens
Protein: KLK10 (O43240)
Source tissue: breast (KLK10 is not methylated in normal breast tissues and fibroadenomas while it is in 5 of 10 breast tumors and in 1 of 10 matching normal tissues); breast cancer cell (KLK10 is not methylated in normal breast tissues and fibroadenomas while it is in 5 of 10 breast tumors and in 1 of 10 matching normal tissues)
Names used: KLK10

Rueckert, F.; Hennig, M.; Petraki, C.D.; Wehrum, D.; Distler, M.; Denz, A.; Schroeder, M.; Dawelbait, G.; Kalthoff, H.; Saeger, H.D.; Diamandis, E.P.; Pilarsky, C.; Gruetzmann, R. Co-expression of KLK6 and KLK10 as prognostic factors for survival in pancreatic ductal adenocarcinoma (2008), Br. J. Cancer, 99, 1484-1492.
Organisms: Homo sapiens
Protein: KLK10 (O43240)
Source tissue: pancreatic ductal adenocarcinoma cell (coexpression of KLK10 and KLK6 plays an unfavourable role in pancreatic ductal adenocarcinoma)
Names used: KLK10

Pettus, J.R.; Johnson, J.J.; Shi, Z.; Davis, J.W.; Koblinski, J.; Ghosh, S.; Liu, Y.; Ravosa, M.J.; Frazier, S.; Stack, M.S. Multiple kallikrein (KLK 5, 7, 8, and 10) expression in squamous cell carcinoma of the oral cavity (2009), Histol. Histopathol., 24, 197-207.
Organisms: Homo sapiens
Protein: KLK10 (O43240)
Source tissue: oral squamous cell carcinoma cell (kallikreins 10 is abundantly expressed in human oral squamous cell carcinoma and may be implicated in malignant progression)

Zhang, Y.; Song, H.; Miao, Y.; Wang, R.; Chen, L. Frequent transcriptional inactivation of Kallikrein 10 gene by CpG island hypermethylation in non-small cell lung cancer (2010), Cancer Sci., 101, 934-940.
Organisms: Homo sapiens
Protein: KLK10 (Q6ICR6) (gene KLK10)
Expression: down-regulated (frequent transcriptional inactivation of kallikrein 10 gene by CpG island hypermethylation in non-small cell lung cancer, overview. Restoration of KLK10 expression by 5-Aza-dC treatment)
Source tissue: A-549 cell (lung adenocarcinoma cell line); lung; non-small cell lung cancer cell (KLK10 is significantly downregulated as compared to non-cancer samples. CpG island hypermethylation of KLK10 is detected in 46.2% of non-small cell lung cancer tissues)
Cloning: gene KLK10, determination of frequency and functional significance of KLK10 hypermethylation in non-small cell lung cancer cells, mRNA expression and methylation status of KLK10 in 78 pairs specimens, overview
Application: diagnostics (KLK10 methylation can be used as a biomarker for non-small cell lung cancer)
Names used: KLK10

Lu, C.Y.; Hsieh, S.Y.; Lu, Y.J.; Wu, C.S.; Chen, L.C.; Lo, S.J.; Wu, C.T.; Chou, M.Y.; Huang, T.H.; Chang, Y.S. Aberrant DNA methylation profile and frequent methylation of KLK10 and OXGR1 genes in hepatocellular carcinoma (2009), Genes Chromosomes Cancer, 48, 1057-1068.
Organisms: Homo sapiens
Function: malfunction (KLK10 hypermethylation is significantly associated with cirrhosis and HCV infection as well as inversely associated with HBV infection. Restoration of KLK10 expression, by 5-aza-cytidine treatment, reduces the ability of anchorage-independent growth, and sensitizes hepatocellular carcinoma cells to doxorubicin- or 5-fluorouracil-induced cytotoxicity)
Source tissue: Hep-G2 cell; hepatocellular carcinoma cell (hypermethylated KLK10 is frequent in hepatocellular carcinoma); Huh-7 cell; J7 hepatoma cell; Mahlavu cell
Cloning: gene KLK10, located at 19q13.3-q13.4, quantitative real-time PCR expression analysis, determination of DNA hypermethylation status of KLK10 in hepatocellular carcinoma cell lines and clinical samples, DNA methylation profiles, overview. Ectopic expression of KLK10 enhances drug sensitivity of HuH7 cells
Application: diagnostics (hypermethylated KLK10 is frequent in hepatocellular carcinoma and may be useful as marker for clinical application)
Names used: kallikrein-related peptidase 10; KLK10

Angelopoulou, K.; Karagiannis, G.S. The canine kallikrein-related peptidases 9 and 10: structural characterization and expression in mammary cancer (2010), Mamm. Genome, 20, 758-767.
Organisms: Canis lupus familiaris
Protein: KLK10 (D2IJU0) (gene (CANFA)KLK10)
Source tissue: mammary gland (KLK10 expression in cancerous and noncancerous canine mammary tissues, overview); mammary gland tumor cell (KLK10 expression in cancerous and noncancerous canine mammary tissues, overview); the enzyme shows a wide tissue distribution, and its expression level does not vary between healthy and cancer tissue
Cloning: gene (CANFA)KLK10, DNA and amino acid sequence determination and analysis, sequence comparison with the human gene, detailed overview
Names used: kallikrein-related peptidase 10; KLK10

Talieri, M.; Alexopoulou, D.K.; Scorilas, A.; Kypraios, D.; Arnogiannaki, N.; Devetzi, M.; Patsavela, M.; Xynopoulos, D. Expression analysis and clinical evaluation of kallikrein-related peptidase 10 (KLK10) in colorectal cancer (2011), Tumour Biol., 32, 737-744.
Organisms: Homo sapiens
Expression: up-regulated (KLK10 expression is significantly higher in cancerous than in normal colorectal tissues)
Source tissue: Caco-2 cell; colorectal carcinoma cell; DLD-1 cell; HCT-116 cell; HT-29 cell; LS-180 cell
Application: medicine (high status KLK10 expression is a significant factor for disease-free survival and overall survival of colorectal cancer patients. KLK10 gene expression may be used as a marker of unfavorable prognosis for colorectal cancer)
Names used: kallikrein-related peptidase 10; KLK10

Di Meo, A.; Rotondo, F.; Kovacs, K.; Cusimano, M.D.; Syro, L.V.; Di Ieva, A.; Diamandis, E.P.; Yousef, G.M. Human kallikrein 10 expression in surgically removed human pituitary corticotroph adenomas: an immunohistochemical study (2014), Appl. Immunohistochem. Mol. Morphol., 23, 433-437.
Organisms: Homo sapiens
Protein: KLK10 (O43240)
Source tissue: pituitary corticotroph adenoma cell (immunohistochemic enzyme expression analysis in various surgically removed corticotroph adenoma subtypes: lowest enzyme expression in the silent corticotroph subtypes 1 and 2, compared with nontumorous human adenohypophysial corticotrophs, high enzyme expression in endocrinologically active subtypes, ACTH-secreting adenomas, corticotroph carcinomas, Crooke cell adenomas, Crooke cell carcinomas); pituitary gland
Names used: kallikrein 10

Grin, A.; Samaan, S.; Tripathi, M.; Rotondo, F.; Kovacs, K.; Bassily, M.N.; Yousef, G.M. Evaluation of human tissue kallikrein-related peptidases 6 and 10 expression in early gastroesophageal adenocarcinoma (2015), Hum. Pathol., 46, 541-548.
Organisms: Homo sapiens
Protein: KLK10 (O43240) (KLK10)
Function: evolution (the enzyme is a member of the human kallikrein gene family of secreted serine proteases); significant correlation between KLK6 and KLK10 expression both at the invasive front and within the main tumor, indicating a collaborative effect
Expression: up-regulated (the enzyme is up-regulated in colorectal cancer, stepwise expression increase from metaplasia to dysplasia and invasive tumors, significantly increased enzyme expression in early invasive cancer, overview)
Source tissue: colorectal cancer (the enzyme is up-regulated in colorectal cancer); esophagus (Barrett esophagus with and without dysplasia); gastroesophageal junction adenocarcinoma cell (early stage); significantly increased enzyme expression in dysplastic lesions compared with metaplasia but not between dysplastic lesions and invasive cancers, immunohistochemic analysis, overview
Application: diagnostics (enzyme KLK10 is significantly associated with other prognostic markers in gastroesophageal junction adenocarcinoma and Barrett esophagus, including depth of invasion, indicating its potential as independent biomarker)
Names used: KLK10; tissue kallikrein-related peptidase 10

Darling, M.R.; Hashem, N.N.; Zhang, I.; Mohamed, A.B.; Fung, K.; Kwan, K.; Mara, T.W.; Daley, T.D.; Diamandis, E.P. Kallikrein-related peptidase 10 expression in salivary gland tissues and tumours (2013), Int. J. Biol. Markers, 27, e381-e388.
Organisms: Homo sapiens
Protein: KLK10 (O43240)
Function: metabolism (the enzyme is mplicated in the development of several types of cancer. A kallikrein cascade may play a role in the development and/or outcome of some salivary gland tumours, overview)
Source tissue: carcinoma cell (lower KLK10 levels in pleomorphic adenoma suggests aberrant expression in a tumour that develops primarily from myoepithelial cells); salivary gland; salivary gland tumour cell (from malignant tumours, adenoid cystic carcinoma and mucoepidermoid carcinoma)
Names used: kallikrein-related peptidase 10; KLK10

Petraki, C.; Youssef, Y.M.; Dubinski, W.; Lichner, Z.; Scorilas, A.; Pasic, M.D.; Komborozos, V.; Khalil, B.; Streutker, C.; Diamandis, E.P.; Yousef, G.M. Evaluation and prognostic significance of human tissue kallikrein-related peptidase 10 (KLK10) in colorectal cancer (2012), Tumour Biol., 33, 1209-1214.
Organisms: Homo sapiens
Protein: KLK10 (O43240) (gene KLK10)
Function: metabolism (multiple mechanisms account for enzyme KLK10 dysregulation in cancer including hypermethylation, and the frequent inactivation and loss of KLK10 expression is a critical step towards carcinogenesis)
Localisation: cytoplasm (immunohistochemic expression analysis, overview)
Source tissue: colonic mucosa cell (immunohistochemic expression analysis, overview); colorectal cancer cell (immunohistochemic expression analysis, overview)
Application: diagnostics (KLK10 overexpression correlates with poor prognosis in colorectal cancer, being associated with liver metastases, decreased disease-free, and overall survival. Negative correlation between KLK10 expression and tumor grade, indicating that these two parameters. KLK10 expression, assessed by immunohistochemistry, is an independent indicator of poor prognosis. Assessment of KLK10 can be incorporatedto a multi-molecular prognostic model to achieve better and more accurate assessment of disease prognosis are affected by independent mechanisms)
Names used: kallikrein-related peptidase 10; KLK10; tissue kallikrein-related peptidase 10

Geng, X.; Liu, Y.; Dreyer, T.; Bronger, H.; Drecoll, E.; Magdolen, V.; Dorn, J. Elevated tumor tissue protein expression levels of kallikrein-related peptidases KLK10 and KLK11 are associated with a better prognosis in advanced high-grade serous ovarian cancer patients (2018), Am. J. Cancer Res., 8, 1856-1864 .
Organisms: Homo sapiens
Protein: KLK10 (O43240)
Application: diagnostics (elevated tumor tissue protein expression levels of kallikrein-related peptidases KLK10 and KLK11 are associated with a favorable prognosis in advanced high-grade serous ovarian cancer patients)
Names used: KLK10

Di Meo, A.; Rotondo, F.; Kovacs, K.; Cusimano, M.; Syro, L.; Di Ieva, A.; Diamandis, E.; Yousef, G. Human kallikrein 10 expression in surgically removed human pituitary corticotroph adenomas an immunohistochemical study (2015), Appl. Immunohistochem. Mol. Morphol., 23, 433-437 .
Organisms: Homo sapiens
Protein: KLK10 (O43240)
Localisation: cytoplasm (dual cytoplasmic and nuclear localization); nucleus (dual cytoplasmic and nuclear localization)
Source tissue: pituitary gland tumor cell (endocrinologically active adrenocorticotropic hormone (ACTH)-producing pituitary tumors and the silent subtypes are immunopositve for kallikrein 10. Immunoexpression of kallikrein 10 in the ACTH-secreting tumors as well as in the Crooke cell tumors is significantly increased when compared with the nonfunctioning tumors and in the corticotrophs of nontumorous pituitaries)
Names used: kallikrein 10

Shimura, T.; Ebi, M.; Yamada, T.; Yamada, T.; Katano, T.; Nojiri, Y.; Iwasaki, H.; Nomura, S.; Hayashi, N.; Mori, Y.; Kataoka, H.; Moses, M.A.; Joh, T. Urinary kallikrein 10 predicts the incurability of gastric cancer (2017), Oncotarget, 8, 29247-29257 .
Organisms: Homo sapiens
Protein: KLK10 (O43240)
Source tissue: urine
Application: diagnostics (urinary KLK10 is a promising non-invasive biomarker for the inoperability and incurability of gastric cancer)
Names used: KLK10